sulfoquinovose (cpd22614) in ModelSEED biochemistry

formula C6H11O8S, charge -1, mass 244.0; SMILES O=S(=O)([O-])C[C@H]1OC(O)[C@H](O)[C@@H](O)[C@@H]1O; InChIKey QFBWOLBPVQLZEH-GASJEMHNSA-M

Synonyms: 6-deoxy-6-sulfo-D-glucopyranose; 6-deoxy-6-sulfo-D-glucose(1-); 6-deoxy-6-sulfoglucose; 6-deoxy-6-sulfonato-D-glucopyranose; 6-deoxy-6-sulfonato-D-glucose; 6-sulfo-D-quinovose; 6-sulfonatoquinovose; 6-sulfoquinovose(1-)

MetaCyc CPD-10247; ChEBI 77132

Formed in:
- H2O + SULFOQUINOVOSYLDIACYLGLYCEROL <=> 1,2-Diacyl-sn-glycerol + sulfoquinovose (rxn41105, EC 3.2.1.199)
- H2O + 1-(6-sulfo-alpha-D-quinovosyl)glycerol <=> Glycerol + sulfoquinovose (rxn47991)
- sulfoquinovose [outside] <=> sulfoquinovose [inside] (rxn58367)
Consumed in:
- NAD + sulfoquinovose <=> NADH + H+ + 6-deoxy-6-sulfo-D-glucono-1,5-lactone (rxn45299, EC 1.1.1.390)
- sulfoquinovose <=> 6-deoxy-6-sulfo-D-fructose (rxn48462, EC 5.3.1.31)
- O2 + FMNH2 + sulfoquinovose => H2O + FMN + Sulfite + 6-dehydro-D-glucose (rxn56992)
- O2 + FADH2 + sulfoquinovose => H2O + FAD + Sulfite + 6-dehydro-D-glucose (rxn59915)